Reaction: 1-tetradecanoyl-sn-glycerol 3-phosphate + O-(S-tetradecanoylpantetheine-4'-phosphoryl)-L-serine residue = 1,2-ditetradecanoyl-sn-glycero-3-phosphate + a soluble [acyl-carrier protein]
Mass and charge balanced.
Compounds:
- 1-tetradecanoyl-sn-glycerol 3-phosphate (MNXM1371573; chebi:72683), C17H33O7P, charge -2, SMILES CCCCCCCCCCCCCC(=O)OC[C@@H](O)COP(=O)([O-])[O-]
- O-(S-tetradecanoylpantetheine-4'-phosphoryl)-L-serine residue (MNXM728549; chebi:78477), C28H51N3O9PS*2, charge -1, SMILES [*]N[C@@H](COP(=O)([O-])OCC(C)(C)[C@@H](O)C(=O)NCCC(=O)NCCSC(=O)CCCCCCCCCCCCC)C([*])=O
- 1,2-ditetradecanoyl-sn-glycero-3-phosphate (MNXM737415; chebi:83550), C31H59O8P, charge -2, SMILES CCCCCCCCCCCCCC(=O)OC[C@H](COP(=O)([O-])[O-])OC(=O)CCCCCCCCCCCCC
- a soluble [acyl-carrier protein] (MNXM740695; metacycM:ACP), C14H25N3O8PS*2, charge -1, SMILES [*]N[C@@H](COP(=O)([O-])OCC(C)(C)[C@@H](O)C(=O)NCCC(=O)NCCS)C([*])=O

The same reaction in each source database:
- MetaCyc: a myristoyl-[acp] + 1-myristoyl-sn-glycerol 3-phosphate => 1,2-dimyristoyl-sn-glycerol 3-phosphate + a soluble [acyl-carrier protein]

Names: 1-acylglycerol-3-phosphate O-acyltransferase
EC numbers: 2.3.1.51 (1-acylglycerol-3-phosphate O-acyltransferase)
Source identifiers: MetaCyc RXN-17022
MetaNetX MNXR151278
